# Glyceraldehyde 3-phosphate dehydrogenase (gene G3PDH, UniProt O77679, BMDBP01105)

Organism: Bos taurus
Type: enzyme
General function: Carbohydrate transport and metabolism

## Associated metabolites
NADH